Curated chemical-gene interactions, Comparative Toxicogenomics Database
Organism: Rattus norvegicus

The compound results in increased activity of protein:
- Cyp2b1, Ephx1 (PMID 1372805)

Compound: Hydantoins (MeSH D006827)
